Nogales2020 - Genome-scale metabolic network of Pseudomonas putida (iJN1462) (BioModels BIOMD0000001093): Taurine and hypotaurine metabolism
Organism: Pseudomonas putida
3 reactions and 4 genes.
The model assigns no subsystems; reactions are grouped by the KEGG pathway of their KEGG reaction, so a group may be only a fragment of its pathway.

1. Glutamate dehydrogenase  NAD, EC 1.4.1.3, 1.4.1.2, 1.4.1.4
   L-Glutamate + H2O + NAD+ <=> 2-Oxoglutarate + H+ + NADH + Ammonium  (cytosol)
   Genes: gdhB [PP_2080]

2. Taurine dioxygenase, EC 1.14.11.17
   2-Oxoglutarate + O2 + Taurine => Aminoacetaldehyde + CO2 + H+ + Sulfite + Succinate  (cytosol)
   Genes: atsK [PP_0230] or PP_0169

3. Phosphotransacetylase, EC 2.3.1.8
   Acetyl-CoA + Phosphate <=> Acetyl phosphate + CoA  (cytosol)
   Genes: pta [PP_0774]

Genes: gdhB, pta, atsK, PP_0169